# NtrC regulon

Organism: Idiomarina loihiensis L2TR
Source: RegPrecise 3
Regulator type: Transcription factor
Regulation mode: activator (repressor)
Size: 5 genes in 3 operons
Method: comparative genomics reconstruction; positions are relative to the first gene's start codon

Regulated operons:
- glnK-amtB. Site: CGCACGTTTTTTGTGCA at -124 (score 5). Genes: glnK (IL2164): Nitrogen regulatory protein P-II; amtB (IL2165): Ammonium transporter.
- glnA. Site: TGCACCAATTTTGTGCG at -158 (score 5.7). Genes: glnA (IL2437): Glutamine synthetase type I (EC 6.3.1.2).
- ntrB-ntrC. Site: TGCACCAACTTGGTGCG at 14 (score 5.6). Genes: ntrB (IL2436): Nitrogen regulation protein NR(II) (EC 2.7.3.-); ntrC (IL2435): Nitrogen regulation protein NR(I), Fis family.

Biological process: Nitrogen assimilation
Effector: Phosphorylated NtrB, signal histidine kinase
Regulator family: Fis
Regulator locus tag: IL2435
Regulog: NtrC - Alteromonadales
